Isatin
Mus musculus, Comparative Toxicogenomics Database, MeSH D007510

Isatin affects the reduction of protein:
- Akr7a5 (PMID 12604212)

Effects on cell and tissue processes:
- [Diquat affects indole metabolic process] which results in decreased abundance of Isatin, in Kidney (PMID 36851058)
